2-aminophenol degradation

Source: MetaCyc pathway diagram

Identifier: PWY-6210

Processes:
1. O2 + 2-aminophenol => (2Z,4E)-2-amino-6-oxohexa-2,4-dienoate + H+
   catalysed by: 2-aminophenol 1,6-dioxygenase (2-amino-5-chlorophenol 1,6-dioxygenase β subunit, 2-amino-5-chlorophenol 1,6-dioxygenase α subunit); 2-aminophenol 1,6-dioxygenase (AmnA, AmnB) (needs or is activated by Fe2+) (inhibited by Mn2+, Cu2+, Ag+, Hg2+, Fe3+); 2-aminophenol-1,6-dioxygenase (AmnA, AmnB)
2. H2O + NAD+ + (2Z,4E)-2-amino-6-oxohexa-2,4-dienoate => H+ + NADH + (2Z,4E)-2-aminomuconate
   catalysed by: 2-aminomuconate semialdehyde dehydrogenase; NbaE; CnbD; AmnC (inhibited by Ag+, p-chloromercuribenzoate, Hg2+); AmnC; 2-aminomuconate-semialdehyde dehydrogenase (inhibited by p-chloromercuribenzoate, Hg2+, Ni2+, Co2+, Cu2+)
3. (2Z,4E)-2-aminomuconate + H2O => ammonium + (3E)-2-oxohex-3-enedioate
   catalysed by: AmnD (inhibited by Hg2+, Pb2+, Cu2+); 2-aminomuconate deaminase; NbaF
4. H+ + (3E)-2-oxohex-3-enedioate => (2Z)-2-hydroxypenta-2,4-dienoate + CO2
   catalysed by: XylI; AmnE (needs or is activated by Mg2+, Mn2+) (inhibited by Fe2+, Ag+, Cu2+, Fe3+); CnbF; PraD; NbaG; 2-oxo-3-hexenedioate decarboxylase (needs or is activated by Mg2+) (inhibited by N-ethylmaleimide, tiron, Co2+, ferricyanide, p-chloromercuribenzoate, iodoacetate, Fe2+, Mn2+)
